Ingenuity Pathway Analysis (IPA) gene network analysis
Pathway Analysis of Genes Identified through Post-GWAS to Underpin Prostate Cancer Aetiology. Samaneh Farashi, et al. Genes (Basel). 2020 May;11(5):526. PMC7291227, F3

Ingenuity Pathway Analysis (IPA) gene network analysis. A map of the top-ranked gene network in IPA analysis with the highest number of the involved genes (A) including major histocompatibility complex (HLA) genes and (B) non-HLA genes. Arrows depict protein–protein interactions of molecules (in grey) produced by the post-GWAS assigned genes. Solid and dashed arrows between nodes represent direct and indirect interactions between molecules, respectively. The arrowheads depict an “act on” relationship towards positive regulations. The blind-ended arrows represent the inhibitory interactions. Bidirectional arrowheads indicate reversible reactions. The interactions are compact representations of literature-based knowledge. Each node represents a protein complex (illustrated in white).

Candidate Homo sapiens genes, from OCR of the figure and alias matching: KLK1, WTAP, TMPRSS2, ZGPAT, TRIM8, KLK3, USP39, MRM3, LOXL2, PAX9, TAX1BP1, USP20, RPL22L1, NCOA4, SOX9, MCAT, TFEB, VGLL3, RPL3, NAALADL2, TOR1B, PSMD5, MYO9B, ZBTB38, PDLIM5, ARNT, TCP1, RUVBL1, JAZF1, RSBN1L, PVT1, GEMIN4, TIMM23, MYC, HAUS6, ASNS, SLC9A8, VPS53, GCHFR, DDX52, DIS3L, RPS9, HOXA4, PRR3, NOL10
